Type: synthetic organic

Targets:
- cyclin dependent kinase 1 [CDK1] (inhibitor, inhibition; pIC50 6.8; human; PMID 30234987)
- cyclin dependent kinase 1 [CDK1] (inhibitor, inhibition; pIC50 7.4; human; PMID 11507069)
- cyclin dependent kinase 2 [CDK2] (inhibitor, inhibition, non-selective; pIC50 7.6; human; PMID 30234987)
- cyclin dependent kinase 2 [CDK2] (inhibitor, inhibition; pIC50 7.7; human; PMID 11507069)
- cyclin dependent kinase 4 [CDK4] (inhibitor, inhibition; pIC50 6.7; human; PMID 11507069)
- cyclin dependent kinase 4 [CDK4] (inhibitor, inhibition, non-selective; pIC50 5.8; human; PMID 30234987)
- cyclin dependent kinase 5 [CDK5] (inhibitor, inhibition, non-selective; pIC50 7.7; human; PMID 30234987)
- cyclin dependent kinase 7 [CDK7] (inhibitor, inhibition, non-selective; pIC50 6.0; human; PMID 30234987)
- cyclin dependent kinase 9 [CDK9] (inhibitor, inhibition, non-selective; pIC50 5.8; human; PMID 30234987)

Ligand: SU9516